One subsystem of Genome-scale metabolic model of Staphylococcus epidermidis ATCC 12228 (BioModels MODEL2012220002), a genome-scale metabolic model of Staphylococcus epidermidis ATCC 12228: 15 reactions and 10 genes.

1. 2-aceto-2-hydroxybutanoate synthase, EC 2.2.1.6
   2-Oxobutanoate + H+ + Pyruvate -> (S)-2-Aceto-2-hydroxybutanoate + CO2  (cytosol)
   Genes: (NP_765210.1 and NP_765211.1) or (NP_765211.1 and NP_765699.1)

2. Ketol-acid reductoisomerase (2-Acetolactate), EC 1.1.1.86
   (S)-2-Aceto-2-hydroxybutanoate + H+ + NADPH -> (R)-2,3-Dihydroxy-3-methylpentanoate + NADP+  (cytosol)
   Genes: NP_765212.1

3. Dihydroxy-acid dehydratase (2,3-dihydroxy-3-methylpentanoate), EC 4.2.1.9
   (R)-2,3-Dihydroxy-3-methylpentanoate -> (S)-3-Methyl-2-oxopentanoate + H2O  (cytosol)
   Genes: NP_765209.1

4. Isoleucine transaminase, EC 2.6.1.42
   2-Oxoglutarate + L-Isoleucine <-> (S)-3-Methyl-2-oxopentanoate + L-Glutamate  (cytosol)
   Genes: NP_763873.1

5. Leucine transaminase, EC 2.6.1.42, 2.6.1.6, 2.6.1.67
   2-Oxoglutarate + L-Leucine <-> 4-Methyl-2-oxopentanoate + L-Glutamate  (cytosol)
   Genes: NP_763873.1

6. Valine transaminase, EC 2.6.1.42, 2.6.1.6
   3-Methyl-2-oxobutanoate + L-Glutamate -> 2-Oxoglutarate + L-Valine  (cytosol)
   Genes: NP_763873.1

7. Acetolactate synthase, EC 2.2.1.6
   H+ + 2 Pyruvate -> (S)-2-Acetolactate + CO2  (cytosol)
   Genes: (NP_765210.1 and NP_765211.1) or (NP_765211.1 and NP_765699.1)

8. KARA1i, EC 1.1.1.86
   (S)-2-Acetolactate + H+ + NADPH -> (R)-2,3-Dihydroxy-3-methylbutanoate + NADP+  (cytosol)
   Genes: NP_765212.1

9. Dihydroxy-acid dehydratase (2,3-dihydroxy-3-methylbutanoate), EC 4.2.1.9
   (R)-2,3-Dihydroxy-3-methylbutanoate -> 3-Methyl-2-oxobutanoate + H2O  (cytosol)
   Genes: NP_765209.1

10. 2-isopropylmalate synthase, EC 2.3.3.13
   3-Methyl-2-oxobutanoate + Acetyl-CoA + H2O -> 3-Carboxy-3-hydroxy-4-methylpentanoate + CoA + H+  (cytosol)
   Genes: NP_765213.1

11. 2-isopropylmalate hydratase, EC 4.2.1.33
   2-Isopropylmaleate + H2O <-> 3-Carboxy-3-hydroxy-4-methylpentanoate  (cytosol)
   Genes: NP_765215.1 and NP_765216.2

12. Ketol-acid reductoisomerase (2,3-dihydroxy-3-methylbutanoate), EC 1.1.1.383, 1.1.1.86
   (R)-2,3-Dihydroxy-3-methylbutanoate + NADP+ -> (S)-2-Acetolactate + H+ + NADPH  (cytosol)
   Genes: NP_765212.1

13. 3-isopropylmalate dehydrogenase, EC 1.1.1.85
   3-Carboxy-2-hydroxy-4-methylpentanoate + NAD+ -> 3-Carboxy-4-methyl-2-oxopentanoate + H+ + NADH  (cytosol)
   Genes: NP_765214.1

14. 2-Oxo-4-methyl-3-carboxypentanoate decarboxylation, EC 1.1.1.85
   3-Carboxy-4-methyl-2-oxopentanoate + H+ -> 4-Methyl-2-oxopentanoate + CO2  (cytosol)
   Genes: NP_765214.1 (can also be spontaneous)

15. 3-isopropylmalate dehydratase, EC 4.2.1.33
   3-Carboxy-2-hydroxy-4-methylpentanoate <-> 2-Isopropylmaleate + H2O  (cytosol)
   Genes: NP_765215.1 and NP_765216.2

Subsystem: sep00290